Enzyme: 2-dehydro-3-deoxy-L-fuconate 4-dehydrogenase
EC 1.1.1.434
Class: Oxidoreductases > Acting on the CH-OH group of donors > With NAD+ or NADP+ as acceptor
Systematic name: 2-dehydro-3-deoxy-L-fuconate:NAD+ 4-oxidoreductase

Reaction
* 2-dehydro-3-deoxy-L-fuconate + NAD+ = 2,4-didehydro-3-deoxy-L-fuconate + NADH + H+

Reactions in KEGG
* 2-Dehydro-3-deoxy-L-fuconate + NAD+ <=> 2,4-Diketo-3-deoxy-L-fuconate + NADH + H+ (R10690)

Substrates
* 2-dehydro-3-deoxy-L-fuconate; NAD+

Products
* 2,4-didehydro-3-deoxy-L-fuconate; NADH; H+

Pathways
* Fructose and mannose metabolism (map00051)
* Metabolic pathways (map01100)
* Microbial metabolism in diverse environments (map01120)

Comment
* The enzyme, originally described from the bacterium Xanthomonas campestris pv. campestris, participates in an L-fucose degradation pathway. It can also act on 2-dehydro-3-deoxy-L-galactonate and 2-dehydro-3-deoxy-D-pentonate.

Orthologs
* 2-dehydro-3-deoxy-L-fuconate 4-dehydrogenase (K18335)

History
* EC 1.1.1.434 created 2022

References
* Yew WS et al. Evolution of enzymatic activities in the enolase superfamily: L-fuconate dehydratase from Xanthomonas campestris. Biochemistry 45:14582-97 (2006) PMID:17144652
* Watanabe S et al. Novel non-phosphorylative pathway of pentose metabolism from bacteria. Sci Rep 9:155 (2019) PMID:30655589
